adeninyl adenosylcobamide biosynthesis from adenosylcobinamide-GDP

Organisms with evidence: Salmonella enterica subsp. enterica serovar Typhimurium
Source: MetaCyc

Identifier: PWY-7964
Synonyms: Coα-[a-(adenin-9-yl)]-Coβ-adenosylcobamide biosynthesis from adenosylcobinamide-GDP; pseudo-adenosyl cobamide biosynthesis from adenosylcobinamide-GDP
Pathway class: Adenosylcobamide Biosynthesis
Linked pathways: adenine -> adenosine nucleotides degradation III; adenosylcobinamide-GDP -> adenosylcobinamide-GDP biosynthesis from cobyrinate a,c-diamide
Expected taxonomic range: Archaea; Bacteria

Reaction steps:
1. β-nicotinate D-ribonucleotide + adenine => nicotinate + adenine ribotide phosphate + H+ (EC 2.4.2.21; RXN-19295)
   enzyme: nicotinate-nucleotide—adenine phosphoribosyltransferase [Salmonella enterica], encoded by cobT (STM2016)
2. adenosylcobinamide-GDP + adenine ribotide phosphate => Coα-[α-(adenin-9-yl)]-Coβ-adenosylcobamide 5'-phosphate + GMP + H+ (EC 2.7.8.26; RXN-19308)
   enzyme: adenosylcobinamide-GDP adenine ribotide phosphate transferase [Salmonella enterica], encoded by cobS (STM2017); located in inner membrane (sensu Gram-negative Bacteria)
3. Coα-[α-(adenin-9-yl)]-Coβ-adenosylcobamide 5'-phosphate + H2O => Coα-[α-(adenin-7-yl)]-Coβ-adenosylcobamide + phosphate (EC 3.1.3.73; RXN-19310)
   enzyme: Coα-[a-(aden-9-yl)]-Coβ-adenosylcobamide 5'-phosphate phosphatase [Salmonella enterica], encoded by cobC (STM0643)

Genes (3): cobT, cobS, cobC
